MNXR199639: rRNA small subunit aminocarboxypropyltransferase

Reaction: S-methyl-5'-thioadenosine (MNXM1101977) + an N1-methyl-N3-aminocarboxypropyl-pseudouridine in 18S rRNA (MNXM1562588) + H(+) (MNXM1) = S-adenosyl-L-methionine (MNXM1363767) + an 18S rRNA N1-methylpseudouridine (MNXM1562589)
Mass and charge balanced.
Compounds:
- S-methyl-5'-thioadenosine (MNXM1101977; chebi:17509), C11H15N5O3S, charge 0, SMILES CSC[C@H]1O[C@@H](N2C=NC3=C2N=CN=C3N)[C@H](O)[C@@H]1O
- an N1-methyl-N3-aminocarboxypropyl-pseudouridine in 18S rRNA (MNXM1562588; metacycM:18S-N1mN3acp-pseudoU), C14H19N3O14P2*2, charge -2, SMILES [*]OP(=O)([O-])OC[C@H]1O[C@@H](C2=CN(C)C(=O)N(CC[C@H]([NH3+])C(=O)[O-])C2=O)[C@H](O)[C@@H]1OP(=O)([O-])O[*]
- H(+) (MNXM1; mnx:PROTON), H, charge 1, SMILES [H+]
- S-adenosyl-L-methionine (MNXM1363767; chebi:59789), C15H23N6O5S, charge 1, SMILES C[S+](CC[C@H]([NH3+])C(=O)[O-])C[C@H]1O[C@@H](N2C=NC3=C2N=CN=C3N)[C@H](O)[C@@H]1O
- an 18S rRNA N1-methylpseudouridine (MNXM1562589; metacycM:18S-rRNA-N1-methylpseudouridine), C10H12N2O12P2*2, charge -2, SMILES [*]OP(=O)([O-])OC[C@H]1O[C@@H](C2=CN(C)C(=O)NC2=O)[C@H](O)[C@@H]1OP(=O)([O-])O[*]
EC numbers: 2.5.1.157 (rRNA small subunit aminocarboxypropyltransferase)

The same reaction in each source database:
- MetaCyc RXN-22911: S-adenosyl-L-methionine + an 18S rRNA N1-methylpseudouridine => S-methyl-5'-thioadenosine + an N1-methyl-N3-aminocarboxypropyl-pseudouridine in 18S rRNA + H+
